Regulated entity: RPL13A
Type: protein
Organism: Homo sapiens
Identifier: P40429
Protein name: Large ribosomal subunit protein uL13

Curated causal relations that act on it:
- DAPK3 (Death-associated protein kinase 3) up-regulates RPL13A by phosphorylation at Ser77 (PYHFRAPsRIFWRTV).
  Evidence (PMID 18995835; Homo sapiens, macrophage): Zipk phosphorylates l13a in vitro / l13a is phosphorylated on ser77 in vitro